Caption: Canonical and non-canonical signaling to NF-κB. The canonical pathway is, e.g., induced by TNFα, IL-1, or LPS and uses a large variety of signaling adaptors to engage IKK activity. Phosphorylation of serine residues in the signal responsive region (SRR) of classical IκBs by IKKβ leads to IκB ubiquitination and subsequent proteosomal degradation. This results in release of the NF-κB dimer, which can then translocate to the nucleus and induce transcription of target genes. The non-canonical pathway depends on NIK (NF-κB-inducing kinase) induced activation of IKKα. IKKα phosphorylates the p100 NF-κB subunit, which leads to proteosomal processing of p100 to p52. This results in the activation of p52-RelB dimers, which target specific κB elements.
Paper: The NF-κB Family of Transcription Factors and Its Regulation. Andrea Oeckinghaus, et al. Cold Spring Harb Perspect Biol. 2009 Oct;1(4):a000034. PMC2773619, F3
Pathway figure: Canonical and non-canonical signaling to NFKB
